fructose-1,6-diphosphate
Caenorhabditis elegans, Comparative Toxicogenomics Database, MeSH C029063

Interactions in context:
- ALDO-2 protein results in increased metabolism of fructose-1,6-diphosphate (PMID 9056253)
